Pharmacological polyamine catabolism upregulation with methionine salvage pathway inhibition as an effective prostate cancer therapy
Pharmacological polyamine catabolism upregulation with methionine salvage pathway inhibition as an effective prostate cancer therapy. Hayley C. Affronti, et al. Nat Commun. 2020;11:52. PMC6946658, Fig. 1

Pathways are highlighted in blue. Target Enzymes are highlighted in purple; methylthioadenosine phosphorylase (MTAP) and spermidine/spermine N1-acetyltransferase (SSAT). Pharmacological agents are highlighted in green and next to their corresponding target; Methylthio-DADMe-Immucillin-A (MTDIA) and N1,N11-bisethylnorspermine (BENSpm). Poylamine biosynthesis enzymes are highlighted in yellow; ornithine decarboxylase (ODC1), s-adenosylmethionine decarboxylase (AMD1), spermidine synthase (SRM) and spermine synthase (SMS). The acetylated polyamine exporter is highlighted in pink; solute carrier 3 family member 2 (SLC3A2).

Automatic matches of the figure's words to Homo sapiens gene names (unchecked): PAOX, AMD1, SLC3A2, SMS, SMOX
